# DIO3
Type: protein
Organism: Homo sapiens
Identifier: P55073
Protein name: Thyroxine 5-deiodinase

Targets:
DIO3 up-regulates the quantity of 3,3',5'-triiodothyronine (small molecule) by chemical modification. PMID 12746313
DIO3 up-regulates the quantity of iodide (small molecule) by chemical modification. PMID 34674502
DIO3 down-regulates the quantity of L-thyroxine (small molecule) by chemical modification. PMID 12746313